Organism: Homo sapiens

Regulation collected from pathway and interaction resources:
1. LNX1 (E3 ubiquitin-protein ligase LNX) inhibits [this gene product] [SIGNOR, SPIKE; PMID 19668196, 16189514, 16713569]
2. Binding partners, no direction known: ACOT12 [HINT, HuRI, IntAct; PMID 33961781, 32296183]; AP1M1 [HuRI, IntAct, SPIKE; PMID 16189514, 25416956, 32296183]; ARMCX1 [HuRI, IntAct; PMID 25416956, 32296183]; BYSL [HuRI, InnateDB, IntAct; PMID 25416956, 32296183]; CDKL3 [HuRI, IntAct; PMID 25416956, 32296183]; DDX6 [HuRI, IntAct; PMID 25416956, 32296183]; EIF1AD [HuRI, IntAct; PMID 25416956, 32296183]; FAM161A [HuRI, IntAct; PMID 25416956, 32296183]; HIC2 [HuRI, IntAct; PMID 32296183]; RAD23A [HuRI, IntAct; PMID 25416956, 32296183]; RPL9P7 [HuRI, IntAct; PMID 25416956, 32296183]; SDCBP [HuRI, IntAct; PMID 25416956, 32296183]; TRIM41 [HuRI, IntAct, SPIKE; PMID 16189514, 32296183]; YES1 [HuRI, IntAct; PMID 25416956, 32296183]; ZBTB24 [HuRI, IntAct; PMID 25416956, 32296183]; ZBTB48 [HuRI, IntAct, SPIKE; PMID 16189514, 25416956, 32296183]; ZBTB49 [HuRI, IntAct; PMID 25416956, 32296183]; ZNF250 [HuRI, SPIKE; PMID 16189514]; ZNF276 [HuRI, IntAct, SPIKE; PMID 16189514, 25416956, 32296183, 16713569]; ZNF408 [HuRI, IntAct, SPIKE; PMID 16189514, 32296183]; ZNF417 [HuRI, IntAct; PMID 25416956, 32296183]; ZNF587 [HuRI, IntAct; PMID 25416956, 32296183]

Intercellular roles and location: intracellular

Target: ZBTB8A
Identifier: Q96BR9
Protein name: Zinc finger and BTB domain-containing protein 8A